Reaction: AH2 + oxaloacetate = (S)-malate + A
Not balanced or not checked.
Compounds:
- AH2 (MNXM1102421; seedM:cpd11610)
- oxaloacetate (MNXM46; chebi:16452), C4H2O5, charge -2, SMILES O=C([O-])CC(=O)C(=O)[O-]
- (S)-malate (MNXM1107192; chebi:15589), C4H4O5, charge -2, SMILES O=C([O-])C[C@H](O)C(=O)[O-]
- A (MNXM35; chebi:13193), H4*, charge 0, SMILES [H][*]([H])([H])[H]

The same reaction in each source database:
- ModelSEED: L-Malate + A = Oxaloacetate + AH2

Names: (S)-malate:acceptor oxidoreductase; R00361; malate dehydrogenase (quinone)
EC numbers: 1.1.5.4 (malate dehydrogenase (quinone))
Source identifiers: ModelSEED rxn05815
MetaNetX MNXR189455
